Muc5b (MGI:MGI:1921430)
GO-CAM causal activity model. Organism: Mus musculus.

Annotated activities:
- Muc5b acts causally upstream of or within defense response to bacterium (occurs in lung) [mutant phenotype: PMID 24317696]
- Muc5b acts causally upstream of or within regulation of macrophage activation (occurs in lung) [mutant phenotype: PMID 24317696]
- Muc5b has no recorded molecular function [no data found: GO_REF:0000015]
Other statements:
- Muc5b (located in extracellular region) [direct assay: PMID 23272068]